Curated lipid reactions of one Synechocystis sp. PCC 6803 substr. Kazusa enzyme (SwissLipids):

- phytyl diphosphate + H+ + homogentisate => diphosphate + CO2 + 2-methyl-6-phytyl-1,4-benzene-1,4-diol [RHEA:37976]

Together, these records describe slr1736 (Homogentisate phytyltransferase, P73726), Synechocystis sp. PCC 6803 substr. Kazusa.